Relations of Homo sapiens GABRP in Comparative Toxicogenomics Database, through Pathway Commons
This database curates links between chemicals and genes. Its gene-to-gene pairs are inferred by rule, often only because both genes are linked to the same chemical, so the cited papers may not show a direct effect.

GABRP has its expression controlled by GSN [PMID 22403704]; HOXA10 [PMID 20103740]; NOG [PMID 27188386].
GABRP is affected by (-)-demecolcine [PMID 23649840]; 17alpha-ethynylestradiol [PMID 17351261, 18936297, 20170705]; 17beta-estradiol [PMID 16000229, 20660070]; CGP 52608 [PMID 28238834]; aflatoxin B1 [PMID 27153756]; all-trans-retinoic acid [PMID 16249480, 21934132, 23830798]; benzo[a]pyrene [PMID 27901495]; bis(2-ethylhexyl) phthalate [PMID 31163220]; bisphenol A [PMID 20170705, 20678512, 25181051]; cadmium atom [PMID 35301059]; calcitriol [PMID 26485663]; cordycepin [PMID 34858524]; cytarabine [PMID 21198554]; dorsomorphin [PMID 27188386]; formaldehyde [PMID 23649840]; mercury dibromide [PMID 26272509, 27188386]; nickel atom [PMID 24768652, 25583101]; panobinostat [PMID 27188386]; progesterone [PMID 19690047, 20103740, 20660070]; sodium arsenite [PMID 28595984, 34032870, 37682722]; tebuconazole [PMID 30458266]; trichostatin A [PMID 24935251]; valproic acid [PMID 24383497, 24935251, 26272509, 27188386, 29154799]; zoledronic acid [PMID 24714768].
GABRP is in a complex with RORA.